Pathway figure: Small Molecule APY606 Displays Extensive Antitumor Activity in Pancreatic Cancer via Impairing Ras-MAPK Signaling
Paper: Small Molecule APY606 Displays Extensive Antitumor Activity in Pancreatic Cancer via Impairing Ras-MAPK Signaling. Na Guo, et al. PLoS One. 2016;11(5):e0155874. PMC4880342, F8

Caption: . Pathway overview of APY606-induced apoptosis, cell cycle arrest, and metastasis and invasion inhibition.
